RHEA:44932: (4Z,7Z,10Z,13Z,16Z,19Z)-docosahexaenoate + ATP + CoA = (4Z,7Z,10Z,13Z,16Z,19Z)-docosahexaenoyl-CoA + AMP + diphosphate

Left side:
- (4Z,7Z,10Z,13Z,16Z,19Z)-docosahexaenoate: CHEBI:77016; formula C22H31O2, charge -1; SMILES CC/C=C\C/C=C\C/C=C\C/C=C\C/C=C\C/C=C\CCC(=O)[O-]
- ATP [ATP(4−)]: CHEBI:30616; formula C10H12N5O13P3, charge -4; SMILES Nc1ncnc2c1ncn2[C@@H]1O[C@H](COP(=O)([O-])OP(=O)([O-])OP(=O)([O-])[O-])[C@@H](O)[C@H]1O
- CoA [coenzyme A(4−)]: CHEBI:57287; formula C21H32N7O16P3S, charge -4; SMILES CC(C)(COP(=O)([O-])OP(=O)([O-])OC[C@H]1O[C@@H](n2cnc3c(N)ncnc32)[C@H](O)[C@@H]1OP(=O)([O-])[O-])[C@@H](O)C(=O)NCCC(=O)NCCS
Right side:
- (4Z,7Z,10Z,13Z,16Z,19Z)-docosahexaenoyl-CoA [(4Z,7Z,10Z,13Z,16Z,19Z)-docosahexaenoyl-CoA(4−)]: CHEBI:74298; formula C43H62N7O17P3S, charge -4; SMILES CC/C=C\C/C=C\C/C=C\C/C=C\C/C=C\C/C=C\CCC(=O)SCCNC(=O)CCNC(=O)[C@H](O)C(C)(C)COP(=O)([O-])OP(=O)([O-])OC[C@H]1O[C@@H](n2cnc3c(N)ncnc32)[C@H](O)[C@@H]1OP(=O)([O-])[O-]
- AMP [adenosine 5'-monophosphate(2−)]: CHEBI:456215; formula C10H12N5O7P, charge -2; SMILES Nc1ncnc2c1ncn2[C@@H]1O[C@H](COP(=O)([O-])[O-])[C@@H](O)[C@H]1O
- diphosphate [diphosphate(3−)]: CHEBI:33019; formula HO7P2, charge -3; SMILES O=P([O-])([O-])OP(=O)([O-])O
Reaction SMILES (left to right): CC/C=C\C/C=C\C/C=C\C/C=C\C/C=C\C/C=C\CCC(=O)[O-].NC1=NC=NC2=C1N=CN2[C@@H]1O[C@H](COP(=O)([O-])OP(=O)([O-])OP(=O)([O-])[O-])[C@@H](O)[C@H]1O.CC(C)(COP(=O)([O-])OP(=O)([O-])OC[C@H]1O[C@@H](N2C=NC3=C2N=CN=C3N)[C@H](O)[C@@H]1OP(=O)([O-])[O-])[C@@H](O)C(=O)NCCC(=O)NCCS>>CC/C=C\C/C=C\C/C=C\C/C=C\C/C=C\C/C=C\CCC(=O)SCCNC(=O)CCNC(=O)[C@H](O)C(C)(C)COP(=O)([O-])OP(=O)([O-])OC[C@H]1O[C@@H](N2C=NC3=C2N=CN=C3N)[C@H](O)[C@@H]1OP(=O)([O-])[O-].NC1=NC=NC2=C1N=CN2[C@@H]1O[C@H](COP(=O)([O-])[O-])[C@@H](O)[C@H]1O.O=P([O-])([O-])OP(=O)([O-])O
Status: approved, chemically balanced.
Gene Ontology function: GO:0004467 long-chain fatty acid-CoA ligase activity
Specific form of: a long-chain fatty acid + ATP + CoA = a long-chain fatty acyl-CoA + AMP + diphosphate (RHEA:15421)

Enzymes curated in Swiss-Prot (18 proteins, 6 organisms):
- Homo sapiens (Human): SLC27A2, Long-chain fatty acid transport protein 2 (O14975; physiological direction left-to-right; experimental; PMID:21768100); ACSL4, Long-chain-fatty-acid--CoA ligase 4 (O60488; physiological direction left-to-right; experimental; PMID:31061331); ACSL3, Fatty acid CoA ligase Acsl3 (O95573; physiological direction left-to-right; by similarity); ACSBG1, Long-chain-fatty-acid--CoA ligase ACSBG1 (Q96GR2; physiological direction left-to-right; experimental; PMID:12975357); ACSL6, Long-chain-fatty-acid--CoA ligase 6 (Q9UKU0; physiological direction left-to-right; experimental; PMID:34602568)
- Rattus norvegicus (Rat): Acsl4, Long-chain-fatty-acid--CoA ligase 4 (O35547; physiological direction left-to-right; experimental; PMID:9096315); Acsl6, Long-chain-fatty-acid--CoA ligase 6 (P33124; physiological direction left-to-right; by similarity); Slc27a2, Long-chain fatty acid transport protein 2 (P97524; physiological direction left-to-right; by similarity); Acsl3, Fatty acid CoA ligase Acsl3 (Q63151; physiological direction left-to-right; experimental; PMID:8663269); Acsbg1, Long-chain-fatty-acid--CoA ligase ACSBG1 (Q924N5; physiological direction left-to-right; by similarity)
- Bos taurus (Bovine): ACSBG1, Long-chain-fatty-acid--CoA ligase ACSBG1 (Q2KHW5; physiological direction left-to-right; by similarity)
- Macaca fascicularis (Crab-eating macaque) (Cynomolgus monkey): ACSBG1, Long-chain-fatty-acid--CoA ligase ACSBG1 (Q4R4P9; physiological direction left-to-right; by similarity)
- Mus musculus (Mouse): Slc27a2, Long-chain fatty acid transport protein 2 (O35488; physiological direction left-to-right; by similarity); Acsl6, Long-chain-fatty-acid--CoA ligase 6 (Q91WC3; physiological direction left-to-right; by similarity); Acsbg1, Long-chain-fatty-acid--CoA ligase ACSBG1 (Q99PU5; physiological direction left-to-right; by similarity); Acsl3, Fatty acid CoA ligase Acsl3 (Q9CZW4; physiological direction left-to-right; by similarity); Acsl4, Long-chain-fatty-acid--CoA ligase 4 (Q9QUJ7; physiological direction left-to-right; by similarity)
- Pongo abelii (Sumatran orangutan) (Pongo pygmaeus abelii): ACSL3, Fatty acid CoA ligase Acsl3 (Q5R668; physiological direction left-to-right; by similarity)

Literature: PMID:31061331, PMID:34602568, PMID:8663269, PMID:21768100
